Pathway of shikimic acid biosynthesis and its regulation in B
Metabolic flux responses to genetic modification for shikimic acid production by Bacillus subtilis strains. Dong-Feng Liu, et al. Microb Cell Fact. 2014;13:40-40. PMC4003833, Figure 1

Pathway of shikimic acid biosynthesis and its regulation in B. subtilis. Abbreviations used: CHA, chorismate; DAHP, 3-deoxy-d-arobino-heptulosonate 7-phosphate; DHQ, 3-dehydroquinate; DHS, 3-dehydroshikimate; EPSP, 5-enolpyruvoylshikimate 3-phosphate; E4P, erythrose 4-phosphate; L-Phe, L-phenylalanine; L-Trp, L-tryptophan; L-Tyr, L-tyrosine; PEP, phosphoenolpyruvate; SA, shikimate; S3P, shikimate 3-phosphate.

Text mining of the figure suggests these Homo sapiens genes: PAEP, TCFL5
